dehydroprobetaenone I + 3 NADPH + 3 O2 + 3 H(+) = betaenone C + 3 NADP(+) + 3 H2O
Rhea reaction RHEA:61856

Left side:
- dehydroprobetaenone I: CHEBI:145061; formula C21H34O2, charge 0; SMILES CC[C@@H](C)[C@H]1C(C)=C[C@H]2C[C@@H](C)C[C@@H](C)[C@@H]2[C@@]1(C)C(=O)/C=C\O
- 3 x NADPH [NADPH(4−)]: CHEBI:57783; formula C21H26N7O17P3, charge -4; SMILES NC(=O)C1=CN([C@@H]2O[C@H](COP(=O)([O-])OP(=O)([O-])OC[C@H]3O[C@@H](n4cnc5c(N)ncnc54)[C@H](OP(=O)([O-])[O-])[C@@H]3O)[C@@H](O)[C@H]2O)C=CC1
- 3 x O2 [dioxygen]: CHEBI:15379; formula O2, charge 0; SMILES O=O
- 3 x H(+) [hydron]: CHEBI:15378; formula H, charge 1; SMILES [H+]
Right side:
- betaenone C: CHEBI:145053; formula C21H34O5, charge 0; SMILES CC[C@@H](C)[C@@H]1[C@](C)(C(=O)/C=C\O)[C@H]2[C@H](C)C[C@@](C)(O)C[C@@H]2C(=O)[C@@]1(C)O
- 3 x NADP(+) [NADP(3−)]: CHEBI:58349; formula C21H25N7O17P3, charge -3; SMILES NC(=O)c1ccc[n+]([C@@H]2O[C@H](COP(=O)([O-])OP(=O)([O-])OC[C@H]3O[C@@H](n4cnc5c(N)ncnc54)[C@H](OP(=O)([O-])[O-])[C@@H]3O)[C@@H](O)[C@H]2O)c1
- 3 x H2O [water]: CHEBI:15377; formula H2O, charge 0; SMILES O
Reaction SMILES (left to right): [H][C@]12[C@H](C)C[C@H](C)C[C@]1([H])C=C(C)[C@H]([C@H](C)CC)[C@]2(C)C(=O)/C=C\O.NC(=O)C1=CN([C@@H]2O[C@H](COP(=O)([O-])OP(=O)([O-])OC[C@H]3O[C@@H](N4C=NC5=C4N=CN=C5N)[C@H](OP(=O)([O-])[O-])[C@@H]3O)[C@@H](O)[C@H]2O)C=CC1.NC(=O)C1=CN([C@@H]2O[C@H](COP(=O)([O-])OP(=O)([O-])OC[C@H]3O[C@@H](N4C=NC5=C4N=CN=C5N)[C@H](OP(=O)([O-])[O-])[C@@H]3O)[C@@H](O)[C@H]2O)C=CC1.NC(=O)C1=CN([C@@H]2O[C@H](COP(=O)([O-])OP(=O)([O-])OC[C@H]3O[C@@H](N4C=NC5=C4N=CN=C5N)[C@H](OP(=O)([O-])[O-])[C@@H]3O)[C@@H](O)[C@H]2O)C=CC1.O=O.O=O.O=O.[H+].[H+].[H+]>>[H][C@]12[C@H](C)C[C@@](C)(O)C[C@]1([H])C(=O)[C@@](C)(O)[C@H]([C@H](C)CC)[C@]2(C)C(=O)/C=C\O.NC(=O)C1=CC=C[N+]([C@@H]2O[C@H](COP(=O)([O-])OP(=O)([O-])OC[C@H]3O[C@@H](N4C=NC5=C4N=CN=C5N)[C@H](OP(=O)([O-])[O-])[C@@H]3O)[C@@H](O)[C@H]2O)=C1.NC(=O)C1=CC=C[N+]([C@@H]2O[C@H](COP(=O)([O-])OP(=O)([O-])OC[C@H]3O[C@@H](N4C=NC5=C4N=CN=C5N)[C@H](OP(=O)([O-])[O-])[C@@H]3O)[C@@H](O)[C@H]2O)=C1.NC(=O)C1=CC=C[N+]([C@@H]2O[C@H](COP(=O)([O-])OP(=O)([O-])OC[C@H]3O[C@@H](N4C=NC5=C4N=CN=C5N)[C@H](OP(=O)([O-])[O-])[C@@H]3O)[C@@H](O)[C@H]2O)=C1.[H]O[H].[H]O[H].[H]O[H]
Status: approved, chemically balanced.

Enzymes curated in Swiss-Prot (2 proteins, 2 organisms):
- Neocamarosporium betae (Beet black rot fungus) (Pleospora betae): bet2, Cytochrome P450 monooxygenase bet2 (A0A0C6DUU3; physiological direction left-to-right; experimental; PMID:25530455)
- Parastagonospora nodorum (strain SN15 / ATCC MYA-4574 / FGSC 10173) (Glume blotch fungus) (Phaeosphaeria nodorum): sthF, Cytochrome P450 monooxygenase sthF (Q0UK49; physiological direction left-to-right; experimental; PMID:31553484)

Literature: PMID:31553484, PMID:25530455
